Organism: Salmonella typhimurium (strain LT2 / SGSC1412 / ATCC 700720)

Sub-pathway: CTP from cytidine
Step 1 of 3: Uridine kinase, gene udk (STM2122), UniProt P67408, EC 2.7.1.48
  uridine + ATP = UMP + ADP + H(+) [RHEA:16825]
  cytidine + ATP = CMP + ADP + H(+) [RHEA:24674]
  Location: Cytoplasm
  Evidence for the pathway: by sequence model

Pathway: CTP biosynthesis via salvage pathway (pyrimidine metabolism) in Salmonella typhimurium (strain LT2 / SGSC1412 / ATCC 700720).
